Osteocytic changes in sclerostin expression mediate bone mechanotransduction to skeletal loading
Exercise for Postmenopausal Bone Health – Can We Raise the Bar?. Shejil Kumar, et al. Curr Osteoporos Rep. 2025 Apr 10;23(1). PMC11985624, F1

Osteocytic changes in sclerostin expression mediate bone mechanotransduction to skeletal loading. MSC = mesenchymal stem/stromal cell; LRP = low-density lipoprotein receptor-related protein; GSK-3β = glycogen synthase kinase-3 beta; CKIα = casein kinase 1 alpha; APC = adenomatous polyposis coli; TCF/LEF = T cell factor/lymphoid enhancer factor family of transcription factors. Figure created with BioRender.com. Figure 2A represents a skeletally ‘unloaded’ model, for example during sedentary activity. Minimal strain is detected by the mechanosensitive osteocytes resulting in upregulation of SOST expression. Increased sclerostin inhibits the canonical Wnt signalling pathway in mesenchymal stem/stromal cells by preventing binding of Wnt proteins to the LRP/frizzled receptor complex, ultimately resulting in ubiquitin-mediated proteolysis of cytosolic β-catenin and hence inhibition of β-catenin mediated changes in osteogenic gene expression. Figure 2B represents a skeletally ‘loaded’ model, for example during HiRIT. Increased strain is detected by the mechanosensitive osteocytes resulting in downregulation of SOST expression. Reduced sclerostin allows Wnt to active LRP/frizzled receptor complex, ultimately resulting in protection of β-catenin against proteolysis, β-catenin nuclear translocation and modulation of transcription factors involved in gene expression promoting osteogenic differentiation

Candidate Homo sapiens genes, from OCR of the figure and alias matching: MSC, CTNNB1, GSK3B, APC, LAP
